GATAD2B
Organism: Homo sapiens
Identifier: Q8WXI9
Protein name: Transcriptional repressor p66-beta

Regulation collected from pathway and interaction resources:
1. ATR (Serine/threonine-protein kinase ATR) acts on GATAD2B [SPIKE; PMID 17478428]
2. AR (Androgen receptor) regulates transcription of GATAD2B [HTRIdb; PMID 20610535]
3. Binding partners, no direction known: KAT2B [HPRD, SPIKE; PMID 16415179, 17145710]; MBD2 [HINT, HPRD; PMID 11756549, 12183469, 33961781, 16415179]; MBD3 [HINT, HPRD, IntAct; PMID 11756549, 12183469, 16738318, 25123934, 33961781, 25416956]; SMAD2 [HPRD, SPIKE; PMID 15231748]

Intercellular roles and location: intracellular
NetPath pathways: Thymic stromal lymphopoietin (TSLP)